One subsystem of OptFlux repository model iOD907, a genome-scale metabolic model of Kluyveromyces lactis NRRL Y-1140: 3 reactions and 3 genes.

1. R02315 C3 (N6-(L-1,3-Dicarboxypropyl)-L-lysine+NADP++H2O<=>L-Glutamate+L-2-Aminoadipate6-semialdehyde+NADPH+H+), EC 1.5.1.10
   C00001 H2O + C00449 N6-(L-1,3-Dicarboxypropyl)-L-lysine + C00006 NADP+ <=> C00025 L-Glutamate + C04076_L-2-Aminoadipate 6-semialdehyde_C6H11NO3 + C00005 NADPH + C00080 H+  (cytoplasmic)
   Genes: LYS9_KLULA_KLLA0C18744g

2. R01939 C3 (L-2-Aminoadipate+2-Oxoglutarate<=>2-Oxoadipate+L-Glutamate), EC 2.6.1.39
   C00956 L-2-Aminoadipate + C00026 2-Oxoglutarate <=> C00025 L-Glutamate + C00322 2-Oxoadipate  (cytoplasmic)
   Genes: YEY2_KLULA_KLLA0E00969g

3. R00715 C3 (N6-(L-1,3-Dicarboxypropyl)-L-lysine+NAD++H2O<=>L-Lysine+2-Oxoglutarate+NADH+H+), EC 1.5.1.7
   C00001 H2O + C00003 NAD+ + C00449 N6-(L-1,3-Dicarboxypropyl)-L-lysine <=> C00026 2-Oxoglutarate + C00047 L-Lysine + C00004 NADH + C00080 H+  (cytoplasmic)
   Genes: LYS1_KLULA_KLLA0E07987g

Genes: LYS9_KLULA_KLLA0C18744g, YEY2_KLULA_KLLA0E00969g, LYS1_KLULA_KLLA0E07987g

Subsystem: Lysine biosynthesis and Lysine degradation